Gene cluster studied by experiment.
Organism: Muricauda sp. isolate Bin2
Genome: RHLF01000001.1, 1252462-1269410
Loci: ED555_05795-ED555_05845
Evidence: liquid chromatography and mass spectrometry
PMID: 32071270

Genes in order:

ED555_05795, 1-1590 (+): transporter, TC 2.A.21.3.21
ED555_05800, 1660-3291 (-): transporter, TC 8.A.46.1.1
ED555_05805, 3312-6440 (-): transporter, TC 1.B.14.6.1
ED555_05810, 6808-7830 (+): transcription factor, LacI,DBD-SUPERFAMILY + 0036955
ED555_05815, 7864-10167 (+): CAZyme, GH65
ED555_05820, 10164-12035 (+): CAZyme, GH13_38
ED555_05825, 12082-12504 (-): hypothetical protein
ED555_05830, 12691-13443 (+): glycerophosphodiester phosphodiesterase
ED555_05835, 13443-14714 (+): signal transduction protein, Pyr_redox_2
ED555_05840, 14711-15442 (-): transporter, TC 1.A.8.2.9
ED555_05845 (glpK), 15453-16949 (-): glycerol kinase

The entry described above is alpha-glucan degradation locus of Muricauda sp. isolate Bin2 (PUL0612).